Reaction: (R)-2,3-Dihydroxy-3-methylpentanoate <-> H2O + (R)-2-Oxo-3-methylpentanoate (SABIO-RK)